Possible Mus musculus genes, matched automatically to the figure's text: Och, oh, Dh, bh, Coch, rh

Caption: Proposed pathway for the synthesis of CoQ10via alternative ring precursors. 4-Hydroxybenzoic acid (4-HB) is the canonic aromatic ring precursor used in CoQ10 biosynthesis. The alternative ring precursors 2,4-diHB and vanillic acid also serve as substrates for COQ2. After attachment of the decaprenyl tail, the other COQ polypeptides that participate in the canonic biosynthetic pathway serve to modify the ring so that CoQ10 may be produced. This allows bypassing of certain steps. Some of the late-stage CoQ intermediates are needed to stabilize the Q complex (CoQ synthome). Cells with deficiencies in certain steps of the pathway show stabilization of certain COQ polypeptides in the presence of the alternate ring precursors, which can bypass the deficient steps. 4HB, 4-hydroxybenzoic acid; DMQ, demethoxy-coenzyme Q; DMeQ, demethyl-coenzyme Q; decaprenyl PP, decarprenyl pyrophosphate; DMAPP, dimethylallyl pyrophosphate; IPP, isopentenyl pyrophosphate; 2,4-diHB, 2,4-dihydroxybenzoic acid.
Paper: ADCK4 Deficiency Destabilizes the Coenzyme Q Complex, Which Is Rescued by 2,4-Dihydroxybenzoic Acid Treatment. Eugen Widmeier, et al. J Am Soc Nephrol. 2020 Jun;31(6):1191-1211. PMC7269352, F9
Pathway figure: ADCK4 Deficiency Destabilizes the Coenzyme Q Complex, Which Is Rescued by 2,4-Dihydroxybenzoic Acid Treatment
